Schematic diagram of the potential mechanism underlying the miR-590/LRP6/EMT axis in ESCC
MicroRNA-590 inhibits migration, invasion and epithelial-to-mesenchymal transition of esophageal squamous cell carcinoma by targeting low-density lipoprotein receptor-related protein 6. Hongya Guan, et al. Oncol Rep. 2020 Oct;44(4):1385-1392. PMC7448422, F7

A schematic diagram of the potential mechanism underlying the miR-590/LRP6/EMT axis in ESCC. miR-590 targeting of LRP6 leads to inactivation of the Wnt signaling pathway, thus suppressing EMT and invasion of ESCC cells and inhibiting metastasis. miR, microRNA; LRP6, low-density lipoprotein receptor-related protein 6; EMT, epithelial-to-mesenchymal transition; ESCC, esophageal squamous cell carcinoma.

Candidate Homo sapiens genes, from OCR of the figure and alias matching: CDH2, LRP6, CDH1
